# SLC19A2
Organism: Homo sapiens
Protein name: Thiamine transporter 1

Ligands in cell-cell communication lists:
- Thiamine: listed by MEBOCOST; metabolite transporter; PMID 28284395, 32498429